A compound

## Properties
- Formula: C20H20O4
- Exact mass: 324.1362
- Mol weight: 324.37

## Classification
- Lipids > PK  Polyketides > PK12 Flavonoids > PK1208 Isoflavans
- Phytochemical compounds > Flavonoids > Isoflavonoids > Isoflavanes

This compound is (-)-Phaseollinisoflavan.
KEGG compound C10515

## Cross-references
- CAS: 40323-57-7
- PubChem: 12698
- LIPIDMAPS: LMPK12080014
- KNApSAcK: C00002560
- NIKKAJI: J18.402K
